Pathway figure: Harnessing TRAIL-Induced Apoptosis Pathway for Cancer Immunotherapy and Associated Challenges
Paper: Harnessing TRAIL-Induced Apoptosis Pathway for Cancer Immunotherapy and Associated Challenges. Ehsan Razeghian, et al. Front Immunol. 2021;12:699746. PMC8417882, F4
Text mining of the figure suggests these Homo sapiens genes: PTEN, BAD, RHEB, MTOR, EIF4E
Text mining of the figure suggests these Mus musculus genes: Pten, Bad, Rheb, Mtor, Eif4e

Caption: The PTEN important roles in the regulation of cell response to TRAIL. Downregulation of PTEN results in unregulated activation of the PI3K/Akt pathway, which in turn, leads to the tumor cell’s resistance to TRAIL. Nonetheless, PTEN up-regulating using therapeutic agents plus TRAIL may support TRAIL-induced apoptosis in TRAIL-resistant cells. TTRAIL, umor necrosis factor-related apoptosis-inducing ligand; PTEN, Phosphatase and tensin homolog; NF -kB, Nuclear actor-kappa B; mTOR, Mechanistic target of rapamycin; PI3K/AKT, Phosphatidylinositol 3-kinase; IKK, IkB kinase; FOXO, forkhead box transcription factors; Bad, Bcl2 associated agonist of cell death; RHEB, Ras homolog enriched in brain; S6K, S6 kinase; eIF4E, Eukaryotic translation initiation factor 4E.
